Hexadecanoyl-[acp] + Malonyl-[acyl-carrier protein] <=> 3-Oxostearoyl-[acp] + Acyl-carrier protein + CO2
KEGG reaction R07762

Equation:
Hexadecanoyl-[acp] + Malonyl-[acyl-carrier protein] <=> 3-Oxostearoyl-[acp] + Acyl-carrier protein + CO2

Compounds:
  CO2 (C00011, CO2)
  Acyl-carrier protein (C00229, HSR)
  Malonyl-[acyl-carrier protein] (C01209, C3H3O3SR)
  Hexadecanoyl-[acp] (C05764, C16H31OSR)
  3-Oxostearoyl-[acp] (C16219, C18H33O2SR)

Substrate-product pairs:
  Acyl-carrier protein / Hexadecanoyl-[acp] (RC00039)
  Hexadecanoyl-[acp] / 3-Oxostearoyl-[acp] (RC02728)
  Malonyl-[acyl-carrier protein] / 3-Oxostearoyl-[acp] (RC02888)

Pathways:
  Fatty acid biosynthesis (map00061)
  Metabolic pathways (map01100)
  Fatty acid metabolism (map01212)

Enzymes:
  beta-ketoacyl-[acyl-carrier-protein] synthase II (EC 2.3.1.179)
  very-long-chain 3-oxoacyl-CoA synthase (EC 2.3.1.199)
  beta-ketoacyl-[acyl-carrier-protein] synthase I (EC 2.3.1.41)
  (EC 2.3.1.-)

Orthologs:
  3-oxoacyl-[acyl-carrier-protein] synthase I (fabB, K00647): E. coli fabB
  3-oxoacyl-[acyl-carrier-protein] synthase II (fabF, OXSM, K09458): human OXSM; budding yeast CEM1; Arabidopsis FAB1, AT2G04540, KASI; E. coli fabF
  elongation of very long chain fatty acids protein 6 (ELOVL6, K10203): human ELOVL6
  fatty acid elongase 2 (ELO2, K10245): budding yeast ELO2, ELO1
  fatty acid elongase 3 (ELO3, K10246): budding yeast ELO3
  fatty acid synthase, bacteria type (fas, K11533)
